UBR7 (ubiquitin protein ligase E3 component n-recognin 7 (putative))
Signalling relations curated in SPIKE. Organism: Homo sapiens.

- Interacts with: ATP5PB (IP) [PMID 16713569]; EPHB1 (IP) [PMID 16713569]; RPS23 (IP) [PMID 16713569]; LMX1A (IP) [PMID 16713569]; MSI2 (IP) [PMID 16713569]; LMX1B (IP) [PMID 16713569]; RPL3 (IP) [PMID 16713569]; CAPN15 (IP) [PMID 16713569]; LIMS1 (IP) [PMID 16713569]; ABCD3 (IP) [PMID 16713569]; PIP4P1 (IP) [PMID 16713569]; PHKG2 (IP) [PMID 16713569]; HLX (IP) [PMID 16713569]; TECR (IP) [PMID 16713569]; CXXC1 (IP) [PMID 16713569]; UBQLN4 (IP) [PMID 16713569]